KLF10 (Kruppel-like factor 10)
Signalling relations curated in SPIKE. Organism: Homo sapiens.

Interacts with: ZNF512B (Y2H) [PMID 15231748]